SBML model, repository sybila/biodivine-boolean-models:  Bortezomib Responses in U266 Human Myeloma Cells

Publication: PMID 26163548

Systems models of biological networks show promise for informing drug target selection/qualification, identifying lead compounds and factors regulating disease progression, rationalizing combinatorial regimens, and explaining sources of intersubject variability and adverse drug reactions. However, most models of biological systems are qualitative and are not easily coupled with dynamical models of drug exposure-response relationships. In this proof-of-concept study, logic-based modeling of signal transduction pathways in U266 multiple myeloma (MM) cells is used to guide the development of a simple dynamical model linking bortezomib exposure to cellular outcomes. Bortezomib is a commonly used first-line agent in MM treatment; however, knowledge of the signal transduction pathways regulating bortezomib-mediated cell cytotoxicity is incomplete. A Boolean network model of 66 nodes was constructed that includes major survival and apoptotic pathways and was updated using responses to several chemical probes. Simulated responses to bortezomib were in good agreement with experimental data, and a reduction algorithm was used to identify key signaling proteins. Bortezomib-mediated apoptosis was not associated with suppression of nuclear factor κB (NFκB) protein inhibition in this cell line, which contradicts a major hypothesis of bortezomib pharmacodynamics. A pharmacodynamic model was developed that included three critical proteins (phospho-NFκB, BclxL, and cleaved poly (ADP ribose) polymerase). Model-fitted protein dynamics and cell proliferation profiles agreed with experimental data, and the model-predicted IC50 (3.5 nM) is comparable to the experimental value (1.5 nM). The cell-based pharmacodynamic model successfully links bortezomib exposure to MM cellular proliferation via protein dynamics, and this model may show utility in exploring bortezomib-based combination regimens.

Compartments: extracellular; cytosol

Species
- TNFA: symbol S_17; in extracellular; fixed. Name: Tumor necrosis factor alpha Gene Name: TNF UNIPROT ID: P01375 Gene ID: 7124
- X: symbol S_18; in extracellular; fixed. Name: dummy factor
- TNFAR: symbol S_21; in extracellular; fixed. Name: Tumor necrosis factor receptor alpha Gene Name: TRAF2 UNIPROT ID: Q12933 Gene ID: 7132
- Bort: symbol S_27; in extracellular; fixed. Name: Bortezomib proteasome inhibitor Used in the treatment of multiple myeloma
- SHP1: symbol S_39; in extracellular; fixed. Name: protein tyrosine phosphatase Gene Name: PTPN6 UNIPROT ID: P29350 Gene ID: 5777
- pRB: symbol S_1; in cytosol; initial 0; levels 0-1. Name: retinoblastoma Gene Name: RB1 UNIPROT ID: P06400 Gene ID: 5925 This node refers to pRB in its hyperphosphorylated state.
- Cas9: symbol S_2; in cytosol; initial 0; levels 0-1. Name: Caspase 9 Gene Name: CASP9 UNIPROT ID: P55211 Gene ID: 842
- p53: symbol S_3; in cytosol; initial 0; levels 0-1. Name: p53 tumor suppressor Gene Name: TP53 UNIPROT ID: P04637 Gene ID: 7157
- ATM: symbol S_4; in cytosol; initial 0; levels 0-1. Name: ataxia telangiectasia mutated Gene Name: ATM UNIPROT ID: Q13315 Gene ID: 472
- Fas: symbol S_5; in cytosol; initial 0; levels 0-1. Name: TNF receptor superfamily member 6 Gene Name: FAS UNIPROT ID: P25445 Gene ID: 355
- MEKK2: symbol S_6; in cytosol; initial 0; levels 0-1. Name: MEK kinase 2 Gene Name: MAP3K2 UNIPROT ID: Q9Y2U5 Gene ID: 10746
- GROWTH: symbol S_7; in cytosol; initial 0; levels 0-1
- Apo: symbol S_8; in cytosol; initial 0; levels 0-1. Name: Apoptosis Programmed cell death
- pNFKB: symbol S_9; in cytosol; initial 0; levels 0-1. Name: Phospho-nuclear factor kappa B
- Bclxl: symbol S_10; in cytosol; initial 0; levels 0-1. Name: B-cell linked protein extra large Gene Name: BCL2L1 UNIPROT ID: Q07817 Gene ID: 598
- p21: symbol S_11; in cytosol; initial 0; levels 0-1. Name: cyclin-dependent kinase inhibitor 1A Gene Name: CDKN1A UNIPROT ID: P38936 Gene ID: 1026
- MEKK: symbol S_12; in cytosol; initial 0; levels 0-1. Name: MEK kinase Gene Name: MAP3K1 UNIPROT ID: Q13233 Gene ID: 4214
- CYCE: symbol S_13; in cytosol; initial 0; levels 0-1. Name: Cyclin E Gene Name: CCNE1 UNIPROT ID: P24864 Gene ID: 898
- Cas8: symbol S_14; in cytosol; initial 0; levels 0-1. Name: Caspase 8 Gene Name: CASP8 UNIPROT ID: Q14790 Gene ID: 841
- JAK2: symbol S_15; in cytosol; initial 0; levels 0-1. Name: Janus associated kinase 1 Gene Name: JAK2 UNIPROT ID: O60674 Gene ID: 3717
- cJun: symbol S_16; in cytosol; initial 0; levels 0-1. Name: c-jun transcription factor Gene Name: JUN UNIPROT ID: P05412 Gene ID: 3725
- CDK4: symbol S_19; in cytosol; initial 0; levels 0-1. Name: Cyclin dependent kinase 4 Gene Name: CDK4 UNIPROT ID: P11802 Gene ID: 1019
- JNK: symbol S_20; in cytosol; initial 0; levels 0-1. Name: c-Jun N-terminal kinase Gene Name: MAPK8 UNIPROT ID: P45983 Gene ID: 5599
- STRESS: symbol S_22; in cytosol; initial 0; levels 0-1. Name: cellular stress induced by proteasome inhibition
- p27: symbol S_23; in cytosol; initial 0; levels 0-1. Name: cyclin-dependent kinase inhibitor 1B Gene Name: CDKN18 UNIPROT ID: P46527 Gene ID: 1027
- NIK: symbol S_24; in cytosol; initial 0; levels 0-1. Name: NFκB-inducing kinase Gene Name: MAP3K14 UNIPROT ID: Q99558 Gene ID: 9020
- MAPK: symbol S_25; in cytosol; initial 0; levels 0-1. Name: mitogen-activated protein kinase Gene Name: MAPK1 UNIPROT ID: P28482 Gene ID: 5594
- CDK6: symbol S_26; in cytosol; initial 0; levels 0-1. Name: Cyclin dependent kinase 6 Gene Name: CDK6 UNIPROT ID: Q00534 Gene ID: 1021
- RIP: symbol S_28; in cytosol; initial 0; levels 0-1. Name: receptor interacting protein Gene Name: RIPK1 UNIPROT ID: Q13546 Gene ID: 8737
- Cytc: symbol S_29; in cytosol; initial 0; levels 0-1. Name: Cytochrome c Gene Name: CYCS UNIPROT ID: P99999 Gene ID: 54205
- RAC: symbol S_30; in cytosol; initial 0; levels 0-1. Name: Ras related protein Gene Name: AKT1 UNIPROT ID: P31749 Gene ID: 207
- MDM: symbol S_31; in cytosol; initial 0; levels 0-1. Name: murine double minute 2 Gene Name: MDM2 UNIPROT ID: Q00987 Gene ID: 4193
- CYCD: symbol S_32; in cytosol; initial 0; levels 0-1. Name: Cyclin D Gene Name: CCND1 UNIPROT ID: P24385 Gene ID: 595
- Prot: symbol S_33; in cytosol; initial 0; levels 0-1. Name: Proteasome
- MEK1: symbol S_34; in cytosol; initial 0; levels 0-1. Name: mitogen-activated protein kinase kinase 1 Gene Name: MAP2K1 UNIPROT ID: Q02750 Gene ID: 5604
- CIAP: symbol S_35; in cytosol; initial 0; levels 0-1. Name: inhibitor of apoptosis protein Gene Name: BIRC2 UNIPROT ID: Q13490 Gene ID: 329
- FasL: symbol S_36; in cytosol; initial 0; levels 0-1. Name: Fas ligand Gene Name: FASLG UNIPROT ID: P48023 Gene ID: 356
- BAX: symbol S_37; in cytosol; initial 0; levels 0-1. Name: Bcl2-associated X protein Gene Name: BAX UNIPROT ID: Q07812 Gene ID: 581
- Smac: symbol S_38; in cytosol; initial 0; levels 0-1. Name: second mitochondriaderived activator of caspases Gene Name: DIABLO UNIPROT ID: Q9NR28 Gene ID: 56616
- gp130: symbol S_40; in cytosol; initial 0; levels 0-1. Name: glycoprotein 130 Gene Name: IL6ST UNIPROT ID: P40189 Gene ID: 3572
- MKK4: symbol S_41; in cytosol; initial 0; levels 0-1. Name: MAP kinase kinase 4 Gene Name: MAP2K4 UNIPROT ID: P45985 Gene ID: 6416
- FLIP: symbol S_42; in cytosol; initial 0; levels 0-1. Name: FLICE-like inhibitory protein Gene Name: CFLAR UNIPROT ID: O15519 Gene ID: 8837
- BAD: symbol S_43; in cytosol; initial 0; levels 0-1. Name: BCL2-associated agonist of cell death Gene Name: BAD UNIPROT ID: Q92934 Gene ID: 572
- STAT3: symbol S_44; in cytosol; initial 0; levels 0-1. Name: signal transducer and activator of transcription 3 Gene Name: STAT3 UNIPROT ID: P40763 Gene ID: 6774
- MITO: symbol S_45; in cytosol; initial 0; levels 0-1. Name: mitochondria
- pIKB: symbol S_46; in cytosol; initial 0; levels 0-1. Name: Phospho-inhibitor of NFκB Gene: NFKBIA UniProtID: P25963 Gene ID: 4792 pIκB is the phosphorylated form of the NFκB inhibitor, IκB.
- pSTAT3: symbol S_47; in cytosol; initial 0; levels 0-1. Name: phosphor-signal transducer and activator of transcription 3 Gene Name: STAT3 UNIPROT ID: P40763 Gene ID: 6774
- MYC: symbol S_48; in cytosol; initial 0; levels 0-1. Name: myelocytomatosis viral oncogene homolog Gene Name: MYC UNIPROT ID: P01106 Gene ID: 4609
- RAS: symbol S_49; in cytosol; initial 0; levels 0-1. Name: small G-protein UNIPROT ID: P01112 Gene ID: 3265 Gene Name: RAS
- PI3K: symbol S_50; in cytosol; initial 0; levels 0-1. Name: phosphoinositide-3-kinase Gene Name: PI3KR1 UNIPROT ID: P27986 Gene ID: 5295
- BID: symbol S_51; in cytosol; initial 0; levels 0-1. Name: BH3 interacting domain death agonist Gene Name: BID UNIPROT ID: P55957 Gene ID: 637
- IKK: symbol S_52; in cytosol; initial 0; levels 0-1. Name: Inhibitor of kappa B kinase Gene Name: IKBKB UNIPROT ID: O14920 Gene ID: 3551
- XIAP: symbol S_53; in cytosol; initial 0; levels 0-1. Name: x-linked inhibitor of apoptosis Gene Name: XIAP UNIPROT ID: P98170 Gened ID: 331
- IL6: symbol S_54; in cytosol; initial 0; levels 0-1. Name: Interleukin 6 Gene Name: IL6 UNIPROT ID: P05231 Gene ID: 3569
- RAF: symbol S_55; in cytosol; initial 0; levels 0-1. Name: proto-oncogene c-RAF Gene Name: RAF1 UNIPROT ID: P04049 Gene ID: 5894
- PTEN: symbol S_56; in cytosol; initial 0; levels 0-1. Name: phosphatase and tensin homolog Gene Name: PTEN UNIPROT ID: P60484 Gene ID: 5728
- CDK2: symbol S_57; in cytosol; initial 0; levels 0-1. Name: Cyclin dependent kinase 2 Gene Name: CDK2 UNIPROT ID: P24941 Gene ID: 1017
- DNAPK: symbol S_58; in cytosol; initial 0; levels 0-1. Name: DNA-dependent protein kinase catalytic subunit Gene Name: PRKDC UNIPROT ID: P78527 Gene ID: 5591
- DNAdam: symbol S_59; in cytosol; initial 0; levels 0-1. Name: DNA damage
- JAK1: symbol S_60; in cytosol; initial 0; levels 0-1. Name: Janus associated kinase 1 Gene Name: JAK1 UNIPROT ID: P23458 Gene ID: 3716
- TRAF3: symbol S_61; in cytosol; initial 0; levels 0-1. Name: TNF receptor-associated factor 3 Gene Name: TRAF3 UNIPROT ID: Q13114 Gene ID: 7187
- Cl_PARP: symbol S_62; in cytosol; initial 0; levels 0-1. Name: cleaved poly (ADP-ribose) polymerase Gene Name: PARP1 UNIPROT ID: P09874 Gene ID: 142
- ERK: symbol S_63; in cytosol; initial 0; levels 0-1. Name: extracellular regulated MAP kinase Gene Name: MAPK3 UNIPROT ID: P27361 Gene ID: 5595
- PIP3: symbol S_64; in cytosol; initial 0; levels 0-1. Name: Phosphatidylinositol (3,4,5)-triphosphate
- AKT: symbol S_65; in cytosol; initial 0; levels 0-1. Name: protein kinase B Gene Name: AKT1 UNIPROT ID: P31749 Gene ID: 207
- BCL2: symbol S_66; in cytosol; initial 0; levels 0-1. Name: B-cell leukemia/lymphoma 2 Gene Name: BCL2 UNIPROT ID: P10415 Gene ID: 596
- Cas3: symbol S_67; in cytosol; initial 0; levels 0-1. Name: Caspase 3 Gene Name: CASP3 UNIPROT ID: P42574 Gene ID: 836

Logical rules
- pRB: level 1 if S_57 = 1 and S_26 = 1 and S_19 = 1 or S_19 = 1 and S_26 = 1; otherwise 0
   inputs: CDK2 (activates), CDK6 (activates), CDK4 (activates)
   CDK2 activates pRB in conjunction with CDK4 and CDK6. CDK4 activates pRB in conjunction with CDK6.
- Cas9: level 1 if S_29 = 1 and not (S_53 = 1 or S_65 = 1); otherwise 0
   inputs: XIAP (inhibits), Cytc (activates), AKT (inhibits)
   Cytc activates Cas9. AKT and XIAP are negative regulators of Cas9 that express dominance over Cytc.
- p53: level 1 if S_58 = 1 and not (S_31 = 1 and S_33 = 1) or S_20 = 1 and not (S_31 = 1 and S_33 = 1); otherwise 0
   inputs: MDM (inhibits), Prot (activates), DNAPK (activates), JNK (activates)
   p53 is activated by DNAPK and JNK. In conjunction with prot, MDM expresses dominance over DNAPK and JNK as well as inhibits p53.
- ATM: level 1 if S_67 = 1 or S_59 = 1; otherwise 0
   inputs: DNAdam (activates), Cas3 (activates)
   Cas3 and DNAdam are positive regulators of ATM.
- Fas: level 1 if S_3 = 1 or S_36 = 1; otherwise 0
   inputs: p53 (activates), FasL (activates)
   FasL and p53 activate Fas.
- MEKK2: level 1 if S_30 = 1; otherwise 0
   inputs: RAC (activates)
   MEKK2 is activated by RAC.
- GROWTH: level 1 if S_1 = 1; otherwise 0
   inputs: pRB (activates)
   GROWTH is activated by pRB.
- Apo: level 1 if S_62 = 1; otherwise 0
   inputs: Cl_PARP (activates)
   Apoptosis is activated by C1_PARP.
- pNFKB: level 1 if S_47 = 1 or S_33 = 1 and S_46 = 1 or S_18 = 1 or S_46 = 1; otherwise 0
   inputs: pIKB (activates), pSTAT3 (activates), X (activates), Prot (activates)
   Prot activates pNFkB in conjunction with pIkB. pIkB, pSTAT3, and X also activates pNFkB.
- Bclxl: level 1 if S_9 = 1 and not (S_37 = 1 or S_43 = 1 or S_3 = 1) or S_47 = 1 and not (S_37 = 1 or S_43 = 1 or S_3 = 1); otherwise 0
   inputs: pNFKB (activates), pSTAT3 (activates), p53 (inhibits), BAD (inhibits), BAX (inhibits)
   pNFkB and pSTAT3 are positive regulators of Bclxl. BAD, Bax, and p53 are negative regulators of Bclxl and are dominant over pNFkB and pSTAT3.
- p21: level 1 if S_3 = 1 and not (S_19 = 1 or S_31 = 1 or S_65 = 1 or S_48 = 1); otherwise 0
   inputs: MDM (inhibits), AKT (inhibits), p53 (activates), CDK4 (inhibits), MYC (inhibits)
   p21 is activated by p53 and inactivated by AKT, CDK4, MDM, and MYC. AKT, CDK4, MDM, and MYC all express dominance over p53.
- MEKK: level 1 if S_34 = 1; otherwise 0
   inputs: MEK1 (activates)
   MEK1 activates MEKK.
- CYCE: level 1 if S_48 = 1; otherwise 0
   inputs: MYC (activates)
   CYCE is activated by MYC.
- Cas8: level 1 if S_5 = 1 and S_36 = 1 and not (S_42 = 1); otherwise 0
   inputs: Fas (activates), FLIP (inhibits), FasL (activates)
   Fas activates Cas8 in conjunction with FasL. FLIP is a negative regulator of Cas8 that expresses dominance over Fas.
- JAK2: level 1 if S_54 = 1 and S_40 = 1 and not (S_39 = 1); otherwise 0
   inputs: SHP1 (inhibits), IL6 (activates), gp130 (activates)
   IL6 activates JAK2 in conjunction with gp130. SHP1 is a negative regulator of JAK2 that expresses dominance over IL6.
- cJun: level 1 if S_20 = 1; otherwise 0
   inputs: JNK (activates)
   cJun is activated by JNK.
- CDK4: level 1 if S_32 = 1 and not (S_23 = 1 or S_11 = 1); otherwise 0
   inputs: p21 (inhibits), CYCD (activates), p27 (inhibits)
   CYCD activates CDK4. p21 and p27 are negative regulators for CDK4 that express dominance over CYCD.
- JNK: level 1 if S_41 = 1 and not (S_33 = 1); otherwise 0
   inputs: MKK4 (activates), Prot (inhibits)
   MKK4 is a positive regulator of JNK. Prot inactivates JNK and is dominant over MKK4.
- STRESS: level 1 if S_59 = 1 or not (S_59 = 1 or S_33 = 1); otherwise 0
   inputs: DNAdam (activates), Prot (inhibits)
   DNAdam activates STRESS. prot inhibits STRESS.
- p27: level 1 if S_3 = 1 and not (S_19 = 1 or S_48 = 1 or S_65 = 1); otherwise 0
   inputs: AKT (inhibits), p53 (activates), CDK4 (inhibits), MYC (inhibits)
   p53 activates p27. AKT, CDK4, and MYC express dominance over p53 and inhibit p27.
- NIK: level 1 if not (S_61 = 1); otherwise 0
   inputs: TRAF3 (inhibits)
   TRAF3 inactivates NIK.
- MAPK: level 1 if S_34 = 1; otherwise 0
   inputs: MEK1 (activates)
   MAPK is activated by MEK1.
- CDK6: level 1 if S_32 = 1; otherwise 0
   inputs: CYCD (activates)
   CYCD activates CDK6.
- RIP: level 1 if S_27 = 1 or S_21 = 1 and S_17 = 1; otherwise 0
   inputs: TNFAR (activates), TNFA (activates), Bort (activates)
   TNFa activates RIP in conjunction with TNFaR. Bort also activates RIP.
- Cytc: level 1 if S_45 = 1; otherwise 0
   inputs: MITO (activates)
   Cytc is activated by MITO.
- RAC: level 1 if S_22 = 1; otherwise 0
   inputs: STRESS (activates)
   RAC is activated by STRESS.
- MDM: level 1 if S_65 = 1 and not (S_4 = 1) or S_3 = 1 and not (S_4 = 1); otherwise 0
   inputs: AKT (activates), p53 (activates), ATM (inhibits)
   MDM is activated by AKT and p53. ATM inhibits MDM and is dominant over AKT and p53.
- CYCD: level 1 if S_63 = 1 or S_65 = 1 or S_48 = 1; otherwise 0
   inputs: ERK (activates), AKT (activates), MYC (activates)
   CYCD is activated by AKT, ERK, and MYC.
- Prot: level 1 if not (S_27 = 1); otherwise 0
   inputs: Bort (inhibits)
   Bort inactivates prot.
- MEK1: level 1 if S_55 = 1; otherwise 0
   inputs: RAF (activates)
   MEK1 is activated by RAF.
- CIAP: level 1 if S_21 = 1; otherwise 0
   inputs: TNFAR (activates)
   TNFAR activates CIAP.
- FasL: level 1 if S_16 = 1 or S_5 = 1; otherwise 0
   inputs: cJun (activates), Fas (activates)
   FasL is activated by cJun and Fas.
- BAX: level 1 if S_3 = 1 and not (S_10 = 1 or S_66 = 1) or S_51 = 1 and not (S_10 = 1 or S_66 = 1); otherwise 0
   inputs: p53 (activates), BID (activates), Bclxl (inhibits), BCL2 (inhibits)
   p53 and BID are positive regulators of Bax. Bclxl and BCL2 are negative regulators of Bax that express dominance over p53 and BID.
- Smac: level 1 if S_45 = 1; otherwise 0
   inputs: MITO (activates)
   Smac is activated by mitochondria.
- gp130: level 1 if not (S_67 = 1); otherwise 0
   inputs: Cas3 (inhibits)
   Cas3 inactivates gp130.
- MKK4: level 1 if S_6 = 1; otherwise 0
   inputs: MEKK2 (activates)
   Mkk4 is activated by MEKK2.
- FLIP: level 1 if S_9 = 1; otherwise 0
   inputs: pNFKB (activates)
   FLIP is activated by pNFkB.
- BAD: level 1 if not (S_65 = 1); otherwise 0
   inputs: AKT (inhibits)
   AKT is a negative regulator of BAD.
- STAT3: level 1 if not (S_67 = 1); otherwise 0
   inputs: Cas3 (inhibits)
   STAT3 is inactivated by Cas3.
- MITO: level 1 if S_37 = 1; otherwise 0
   inputs: BAX (activates)
   Mitochondria is activated by Bax.
- pIKB: level 1 if S_52 = 1; otherwise 0
   inputs: IKK (activates)
   pIkB is activated by IKK.
- pSTAT3: level 1 if S_60 = 1 and S_15 = 1 and S_44 = 1 or S_15 = 1 and S_60 = 1 and S_44 = 1 and not (S_52 = 1) and not (S_20 = 1); otherwise 0
   inputs: IKK (inhibits), JAK2 (activates), JAK1 (activates), STAT3 (activates), JNK (inhibits)
   JAK2 activates pSTAT3 in conjunction with JAK1 and STAT3. JAK1 activates pSTAT3 in conjunction with JAK2 and STAT3. IKK and JNK are negative regulators of pSTAT3 which are dominant over JAK2.
- MYC: level 1 if S_63 = 1 or S_12 = 1 or S_47 = 1; otherwise 0
   inputs: pSTAT3 (activates), MEKK (activates), ERK (activates)
   ERK, MEKK, and pSTAT3 are positive regulators of MYC.
- RAS: level 1 if S_54 = 1 and S_40 = 1 or S_39 = 1; otherwise 0
   inputs: SHP1 (activates), IL6 (activates), gp130 (activates)
   IL6 activates RAS in conjunction with gp130. SHP1 is a positive regulator of RAS.
- PI3K: level 1 if S_54 = 1 and S_40 = 1; otherwise 0
   inputs: IL6 (activates), gp130 (activates)
   IL6 activates PI3K in conjunction with gp130.
- BID: level 1 if S_14 = 1 and not (S_66 = 1 or S_10 = 1) or S_22 = 1 and not (S_66 = 1 or S_10 = 1) or S_5 = 1 and not (S_66 = 1 or S_10 = 1); otherwise 0
   inputs: STRESS (activates), Fas (activates), Cas8 (activates), Bclxl (inhibits), BCL2 (inhibits)
   Cas8, Fas, and STRESS are positive regulators of BID. BCL2 and Bclxl are negative regulators of BID that express dominance over Cas8, Fas, and STRESS.
- IKK: level 1 if S_28 = 1 and S_24 = 1 or S_65 = 1; otherwise 0
   inputs: AKT (activates), RIP (activates), NIK (activates)
   RIP activates IKK in conjunction with NIK. AKT also activates IKK.
- XIAP: level 1 if S_9 = 1 and not (S_3 = 1 or S_38 = 1) or S_47 = 1 and not (S_3 = 1 or S_38 = 1); otherwise 0
   inputs: pNFKB (activates), Smac (inhibits), pSTAT3 (activates), p53 (inhibits)
   pNFkB and pSTAT3 are positive regulators of XIAP. Smac and p53 are negative regulators of XIAP which are dominant over pNFkB and pSTAT3.
- IL6: level 1 if S_9 = 1; otherwise 0
   inputs: pNFKB (activates)
   IL6 is activated by pNFKB.
- RAF: level 1 if S_49 = 1; otherwise 0
   inputs: RAS (activates)
   RAS is a postive regulator of RAF.
- PTEN: level 1 if S_3 = 1; otherwise 0
   inputs: p53 (activates)
   PTEN is activated by p53.
- CDK2: level 1 if S_13 = 1 and not (S_11 = 1); otherwise 0
   inputs: p21 (inhibits), CYCE (activates)
   CYCE activates CDK2. p53 is a negative regulator of CDK2 expressing dominance over CYCE.
- DNAPK: level 1 if S_4 = 1; otherwise 0
   inputs: ATM (activates)
   DNAPK is activvated by ATM.
- DNAdam: level 1 if S_67 = 1 or S_22 = 1; otherwise 0
   inputs: STRESS (activates), Cas3 (activates)
   Cas3 and STRESS activate DNAdam.
- JAK1: level 1 if S_40 = 1 and S_54 = 1; otherwise 0
   inputs: SHP1 (inhibits), IL6 (activates), gp130 (activates)
   gp130 activates JAK1 in conjunction with IL6. SHP1 is a negative regulator of JAK1 that expresses dominance over IL6.
- TRAF3: level 1 if not (S_35 = 1); otherwise 0
   inputs: CIAP (inhibits)
   TRAF3 is inhibited by CIAP.
- Cl_PARP: level 1 if S_67 = 1; otherwise 0
   inputs: Cas3 (activates)
   C1_PARP is activated by Cas3.
- ERK: level 1 if S_25 = 1; otherwise 0
   inputs: MAPK (activates)
   ERK is activated by MAPK.
- PIP3: level 1 if S_64 = 1 and not (S_56 = 1); otherwise 0
   inputs: PTEN (inhibits), PIP3 (activates)
   PIP3 activates itself and is inactived by the dominant negative regulator PTEN.
- AKT: level 1 if S_64 = 1; otherwise 0
   inputs: PIP3 (activates)
   AKT is activated by PIP3.
- BCL2: level 1 if S_47 = 1 and not (S_3 = 1 or S_43 = 1) or S_9 = 1 and not (S_3 = 1 or S_43 = 1); otherwise 0
   inputs: pNFKB (activates), pSTAT3 (activates), p53 (inhibits), BAD (inhibits)
   pNFkB and pSTAT3 are positive regulators of BCL2. p53 and BAD are negative regulators of BCL2 that express dominance over pNFkB and pSTAT3.
- Cas3: level 1 if S_14 = 1 and not (S_53 = 1) or S_2 = 1 and not (S_53 = 1); otherwise 0
   inputs: XIAP (inhibits), Cas9 (activates), Cas8 (activates)
   Cas8 and Cas9 are positive regulators of Cas3. XIAP is a negative regulator of Cas3 that expresses dominance over Cas8 and Cas9.